MNXR153770: 12-methyl-3-oxo-tridecanoyl-ACP NADP oxidoreductase

Reaction: 12-methyl-3-oxo-tridecanoyl-ACP (MNXM1091592) + NADPH (MNXM738702) = 12-methyl-3-hydroxy-tridecanoyl-ACP (MNXM1091593) + NADP(+) (MNXM5)
Not balanced or not checked.
Compounds:
- 12-methyl-3-oxo-tridecanoyl-ACP (MNXM1091592; biggM:12m3otACP)
- NADPH (MNXM738702; chebi:57783), C21H26N7O17P3, charge -4, SMILES NC(=O)C1=CN([C@@H]2O[C@H](COP(=O)([O-])OP(=O)([O-])OC[C@H]3O[C@@H](N4C=NC5=C4N=CN=C5N)[C@H](OP(=O)([O-])[O-])[C@@H]3O)[C@@H](O)[C@H]2O)C=CC1
- 12-methyl-3-hydroxy-tridecanoyl-ACP (MNXM1091593; biggM:12mdhtACP)
- NADP(+) (MNXM5; chebi:58349), C21H25N7O17P3, charge -3, SMILES NC(=O)C1=CC=C[N+]([C@@H]2O[C@H](COP(=O)([O-])OP(=O)([O-])OC[C@H]3O[C@@H](N4C=NC5=C4N=CN=C5N)[C@H](OP(=O)([O-])[O-])[C@@H]3O)[C@@H](O)[C@H]2O)=C1

The same reaction in each source database:
- BiGG 12M3OXOT (12-methyl-3-oxo-tridecanoyl-ACP NADP oxidoreductase): Nicotinamide adenine dinucleotide phosphate + 12-methyl-3-hydroxy-tridecanoyl-ACP = H+ + Nicotinamide adenine dinucleotide phosphate - reduced + 12-methyl-3-oxo-tridecanoyl-ACP
